Regulon: MalR1/MalR2/MalR3 regulon
Species: Gardnerella vaginalis 409-05
Database: RegPrecise 3
Biological process: Maltose utilization; Maltodextrin utilization
Effector: Maltose
Regulator family: LacI
Regulator locus tag: HMPREF0424_1304
Regulog: MalR1/MalR2/MalR3 - Bifidobacteriaceae
Regulator type: Transcription factor
Size: 5 genes in 4 operons
Method: comparative genomics reconstruction; positions are relative to the first gene's start codon

Regulated operons:
Operon malF-malG
  Site: AAACAAACGTTTGCAG at -219 (score 4.6)
  malF (HMPREF0424_1303): Maltose/maltodextrin ABC transporter, permease protein 1
  malG (HMPREF0424_1302): Maltose/maltodextrin ABC transporter, permease protein 2
Operon malE
  Site: ATGCTATCGTTTGCAA at -112 (score 5)
  malE (HMPREF0424_1305): Maltose/maltodextrin ABC transporter, substrate binding protein
Operon malQ
  Site: TTGCAAACGATGTCAG at -152 (score 4.9)
  malQ (HMPREF0424_1299): 4-alpha-glucanotransferase (amylomaltase) (EC 2.4.1.25)
Operon malR1
  Site: CTGCAAACGTTTGTTT at -99 (score 4.6)
  malR1 (HMPREF0424_1304): Transcriptional regulator of maltose/maltodextrin utilization, LacI family
